chorismate synthase (EMB1144, UniProt P57720)

Organism: Arabidopsis thaliana
Cofactors: FMNH2
EC: 4.2.3.5

Function:
Chorismate synthase (CS) is an enzyme in the chloroplast that catalyzes the last of the seven steps in the shikimate pathway whereby 1,4-trans elimination of the phosphate group from 5-enolpyruvylshikimate-3-phosphate (EPSP) forms chorismate. It requires reduced flavin mononucleotide (FMNH2) as a cofactor (Wikipedia).

Reactions catalysed:
EPSP => Chorismate + Phosphate